A KEGG ortholog group

[Pathways]
  Viral carcinogenesis (map05203)

[Functional classification]
  KEGG Orthology (KO) > Brite Hierarchies > Viral protein families > Viral proteins
  Viral proteins > dsDNA viruses > Kaposi's sarcoma-associated herpesvirus (Human herpesvirus 8)

Name of this ortholog: KSHV protein ORF35
KEGG ortholog K21861
Symbol: ORF35

[References]
  Hutin S et al. An RNA element in human interleukin 6 confers escape from degradation by the gammaherpesvirus SOX protein. J Virol 87:4672-82 (2013) doi:10.1128/JVI.00159-13
